Equation: 2 Fe(III)-[cytochrome c2] + NADPH = 2 Fe(II)-[cytochrome c2] + NADP(+) + H(+)
Participants:
- 2 x Fe(III)-[cytochrome c2]: GENERIC:10429; reactive part Fe(3+) (CHEBI:29034)
- NADPH [NADPH(4−)]: CHEBI:57783; formula C21H26N7O17P3, charge -4; SMILES NC(=O)C1=CN([C@@H]2O[C@H](COP(=O)([O-])OP(=O)([O-])OC[C@H]3O[C@@H](n4cnc5c(N)ncnc54)[C@H](OP(=O)([O-])[O-])[C@@H]3O)[C@@H](O)[C@H]2O)C=CC1
- 2 x Fe(II)-[cytochrome c2]: GENERIC:10430; reactive part Fe(2+) (CHEBI:29033)
- NADP(+) [NADP(3−)]: CHEBI:58349; formula C21H25N7O17P3, charge -3; SMILES NC(=O)c1ccc[n+]([C@@H]2O[C@H](COP(=O)([O-])OP(=O)([O-])OC[C@H]3O[C@@H](n4cnc5c(N)ncnc54)[C@H](OP(=O)([O-])[O-])[C@@H]3O)[C@@H](O)[C@H]2O)c1
- H(+) [hydron]: CHEBI:15378; formula H, charge 1; SMILES [H+]
Reaction SMILES (left to right): [Fe+3].[Fe+3].NC(=O)C1=CN([C@@H]2O[C@H](COP(=O)([O-])OP(=O)([O-])OC[C@H]3O[C@@H](N4C=NC5=C4N=CN=C5N)[C@H](OP(=O)([O-])[O-])[C@@H]3O)[C@@H](O)[C@H]2O)C=CC1>>[Fe+2].[Fe+2].NC(=O)C1=CC=C[N+]([C@@H]2O[C@H](COP(=O)([O-])OP(=O)([O-])OC[C@H]3O[C@@H](N4C=NC5=C4N=CN=C5N)[C@H](OP(=O)([O-])[O-])[C@@H]3O)[C@@H](O)[C@H]2O)=C1.[H+]
Status: approved, chemically balanced.

Literature: PMID:4385431

Enzyme classification: EC 1.6.2.5, NADPH--cytochrome-c2 reductase
Gene Ontology function: GO:0015047 NADPH-cytochrome-c2 reductase activity
Cross-references: MetaCyc NADPH--CYTOCHROME-C2-REDUCTASE-RXN; KEGG R00108
Rhea entry RHEA:15237.
